Pathway figure: Divergent TGFB signaling pathways induce transcriptional regulation through Smads and translational regulation through the mTORC1 pathway
Paper: Cell size and invasion in TGF-β–induced epithelial to mesenchymal transition is regulated by activation of the mTOR pathway. Samy Lamouille, et al. J Cell Biol. 2007 Jul 30;178(3):437-451. PMC2064840, F9
Automatic matches of the figure's words to Homo sapiens gene names (unchecked): SMAD2, SMAD3, SMAD4

Caption: Divergent TGF-β signaling pathways induce transcriptional regulation through Smads and translational regulation through the mTORC1 pathway.
